EC 1.11.1.6: catalase (BRENDA) (part 14 of 14)
Reaction: 2 H2O2

Temperature Stability [°C]:
- 45 Cat-1 half-life: 12.5 min, Cat-3 half-life: 18 min, Cat-2 stable; Zea mays [Chandlee 1983]
- 60 50 min, no loss of activity; Metallosphaera hakonensis [Ebara 2008]
- 70 50 min, 60% residual activity; Metallosphaera hakonensis [Ebara 2008]
- 80 half-life below 10 min; Metallosphaera hakonensis [Ebara 2008]

pH Optimum:
- 10; Metallosphaera hakonensis [Ebara 2008]
- 7 9 three isoforms; Zea mays [Chandlee 1983]

pH Range:
- 4 13 isoform Cat-2; Zea mays [Chandlee 1983]
- 5 12 isoforms Cat-1, Cat-3; Zea mays [Chandlee 1983]
- 8 10 60 min, 30°C, no loss of activity; Metallosphaera hakonensis [Ebara 2008]

Organism:
- ATCC 51441, ATCC 51442, and ATCC 51440 [Lafay 1995]
- Barbus barbus [Aarab 2004]
- Limimaricola hongkongensis [Lau 2004]
- Marinovum algicola [Lafay 1995]
- OCh 323 [Suzuki 2006]
- Roseibacterium elongatum [Suzuki 2006]
- Roseibacterium elongatum OCh 323 [Suzuki 2006]
- Roseisalinus antarcticus [Labrenz 2005]
- Roseisalinus antarcticus EL-88 [Labrenz 2005]
- Roseivivax halodurans [Suzuki 1999]
- Roseivivax halotolerans [Suzuki 1999]
- Rubellimicrobium thermophilum [Denner 2006]
- Wenxinia marina [Ying 2007]
- Wenxinia marina HY34 [Ying 2007]
- Yangia pacifica [Dai 2006]

Specific activity (µmol/min/mg):
- 3667 25°C, pH 8.0; Metallosphaera hakonensis [Ebara 2008]

References:
[Chandlee 1983] Chandlee, J.M.; Tsaftaris, A.S.; Scandalios, J.G. Purification and partial characterization of three genetically defined catalases of maize (1983), Plant Sci. Lett., 29, 117-131.
[Aarab 2004] Aarab, N.; Champeau, O.; Mora, P.; Daubeze, M.; Garrigues, P.; Narbonne, J.F. Scoring approach based on fish biomarkers applied to French river monitoring (2004), Biomarkers, 9, 258-270.
[Ebara 2008] Ebara, S.; Shigemori, Y. Alkali-tolerant high-activity catalase from a thermophilic bacterium and its overexpression in Escherichia coli (2008), Protein Expr. Purif., 57, 255-260.
[Lafay 1995] Lafay, B.; Ruimy, R.; de Traubenberg, C.R.; Breittmayer, V.; Gauthier, M.J.; Christen, R. Roseobacter algicola sp. nov., a new marine bacterium isolated from the phycosphere of the toxin-producing dinoflagellate Prorocentrum lima (1995), Int. J. Syst. Bacteriol., 45, 290-296.
[Suzuki 1999] Suzuki, T; Muroga, Y; Takahama, M; Nishimura, Y. Roseivivax halodurans gen. nov., sp. nov. and Roseivivax halotolerans sp. nov., aerobic bacteriochlorophyll-containing bacteria isolated from a saline lake (1999), Int. J. Syst. Bacteriol., 49 Pt 2, 629-634.
[Lau 2004] Lau, S.C.; Tsoi, M.M.; Li, X.; Plakhotnikova, I.; Wu, M.; Wong, P.K.; Qian, P.Y. Loktanella hongkongensis sp. nov., a novel member of the alpha-Proteobacteria originating from marine biofilms in Hong Kong waters (2004), Int. J. Syst. Evol. Microbiol., 54, 2281-2284.
[Labrenz 2005] Labrenz, M; Lawson, PA; Tindall, BJ; Collins, MD; Hirsch, P. Roseisalinus antarcticus gen. nov., sp. nov., a novel aerobic bacteriochlorophyll a-producing alpha-proteobacterium isolated from hypersaline Ekho Lake, Antarctica (2005), Int. J. Syst. Evol. Microbiol., 55, 41-47.
[Denner 2006] Denner, E.B.; Kolari, M.; Hoornstra, D.; Tsitko, I.; Kämpfer, P.; Busse, H.J.; Salkinoja-Salonen, M. Rubellimicrobium thermophilum gen. nov., sp. nov., a red-pigmented, moderately thermophilic bacterium isolated from coloured slime deposits in paper machines (2006), Int. J. Syst. Evol. Microbiol., 56, 1355-1362.
[Suzuki 2006] Suzuki, T.; Mori, Y.; Nishimura, Y. Roseibacterium elongatum gen. nov., sp. nov., an aerobic, bacteriochlorophyll-containing bacterium isolated from the west coast of Australia (2006), Int. J. Syst. Evol. Microbiol., 56, 417-421.
[Dai 2006] Dai, X.; Wang, B.J.; Yang, Q.X.; Jiao, N.Z.; Liu, S.J. Yangia pacifica gen. nov., sp. nov., a novel member of the Roseobacter clade from coastal sediment of the East China Sea (2006), Int. J. Syst. Evol. Microbiol., 56, 529-533.
[Ying 2007] Ying, J.Y.; Wang, B.J.; Dai, X.; Yang, S.S.; Liu, S.J.; Liu, Z.P. Wenxinia marina gen. nov., sp. nov., a novel member of the Roseobacter clade isolated from oilfield sediments of the South China Sea (2007), Int. J. Syst. Evol. Microbiol., 57, 1711-1716.